Organism: Streptococcus suis (strain 89/1591)

Sub-pathway: carbamoyl phosphate from L-arginine
Step 2 of 2: Ornithine carbamoyltransferase, catabolic, gene arcB, UniProt Q8GG79, EC 2.1.3.3
  carbamoyl phosphate + L-ornithine = L-citrulline + phosphate + H(+) [RHEA:19513]
  Location: Cytoplasm
  Evidence for the pathway: by sequence model

Pathway: L-arginine degradation via ADI pathway (amino-acid degradation) in Streptococcus suis (strain 89/1591).
